Thiamine diphosphate biosynthesis in Neisseria meningitidis serogroup C (strain 053442)

Class: Cofactor biosynthesis

Member: Phosphomethylpyrimidine synthase, gene thiC (NMCC_0147), UniProt A9M0A4, EC 4.1.99.17
  5-amino-1-(5-phospho-beta-D-ribosyl)imidazole + S-adenosyl-L-methionine = 4-amino-2-methyl-5-(phosphooxymethyl)pyrimidine + CO + 5'-deoxyadenosine + formate + L-methionine + 3 H(+) [RHEA:24840]
  Cofactors: [4Fe-4S] cluster
  Function: Catalyzes the synthesis of the hydroxymethylpyrimidine phosphate (HMP-P) moiety of thiamine from aminoimidazole ribotide (AIR) in a radical S-adenosyl-L-methionine (SAM)-dependent reaction.
  Evidence for the pathway: by sequence model
Member: Thiazole synthase, gene thiG (NMCC_0114), UniProt A9M072, EC 2.8.1.10
  [ThiS sulfur-carrier protein]-C-terminal-Gly-aminoethanethioate + 2-iminoacetate + 1-deoxy-D-xylulose 5-phosphate = [ThiS sulfur-carrier protein]-C-terminal Gly-Gly + 2-[(2R,5Z)-2-carboxy-4-methylthiazol-5(2H)-ylidene]ethyl phosphate + 2 H2O + H(+) [RHEA:26297]
  Location: Cytoplasm
  Function: Catalyzes the rearrangement of 1-deoxy-D-xylulose 5-phosphate (DXP) to produce the thiazole phosphate moiety of thiamine. Sulfur is provided by the thiocarboxylate moiety of the carrier protein ThiS. In vitro, sulfur can be provided by H(2)S.
  Evidence for the pathway: by sequence model
